ModelSEED model template for microbial. Each reaction is followed by the functional roles that bring it into a model.

O2 + Resacetophenone <=> Formate + 2 H+ + 4-Hydroxybenzoate (rxn00968; conditional)
  requires: 2,4'-dihydroxyacetophenone dioxygenase (EC 1.13.11.41)
NADH + O2 + H+ + Bisphenol A <=> H2O + NAD + 1,2-Bis(4-hydroxyphenyl)-2-propanol (rxn04692; gapfilling)
1,2-Bis(4-hydroxyphenyl)-2-propanol <=> H2O + 4,4'-Dihydroxy-alpha-methylstilbene (rxn04694; conditional)
O2 + 4,4'-Dihydroxy-alpha-methylstilbene <=> p-Hydroxybenzaldehyde + 4'-Hydroxyacetophenone (rxn04695; conditional)
NADPH + O2 + 4'-Hydroxyacetophenone <=> H2O + NADP + 4-Hydroxyphenylacetate (rxn04701; conditional)
H2O + 4-Hydroxyphenylacetate <=> Acetate + Quinol (rxn04702; conditional)
NADH + O2 + H+ + Bisphenol A <=> H2O + NAD + 2,2-Bis(4-hydroxyphenyl)-1-propanol (rxn04693; conditional)
O2 + 2,2-Bis(4-hydroxyphenyl)-1-propanol <=> H2O + H+ + 2,2-Bis(4-hydroxyphenyl)-propanoic acid (rxn04696; gapfilling)
NADPH + O2 + H+ + p-Ethylphenol <=> H2O + NADP + 1-(4'-Hydroxyphenyl)ethanol (rxn04699; conditional)
NAD + 1-(4'-Hydroxyphenyl)ethanol <=> NADH + H+ + 4'-Hydroxyacetophenone (rxn04700; gapfilling)
Bis(4-hydroxyphenyl)methane => Bis(4-hydroxyphenyl)methanol (rxn15967; gapfilling)
Bis(4-hydroxyphenyl)methanol => 2 H+ + 4,4'-Dihydroxybenzophenone (rxn15968; gapfilling)
4,4'-Dihydroxybenzophenone => 4-Hydroxyphenyl-4-hydroxybenzoate (rxn15969; gapfilling)
H2O + 4-Hydroxyphenyl-4-hydroxybenzoate <=> H+ + 4-Hydroxybenzoate + Quinol (rxn15970; gapfilling)
NADH + O2 + H+ + 2,2-Bis(4-hydroxyphenyl)-1-propanol <=> H2O + NAD + 2,3-Bis(4-hydroxyphenyl)-1,2-propanediol (rxn04697; gapfilling)

These steps belong to the pathway Bisphenol degradation.